Nonlinear signaling through the PI3K-Akt pathway
PTEN Tumor Suppressor Network in PI3K-Akt Pathway Control. Maria-Magdalena Georgescu. Genes Cancer. 2010 Dec;1(12):1170-1177. PMC3092286, F1

Nonlinear signaling through the PI3K-Akt pathway. Growth factors activate receptor tyrosine kinases (RTKs) that further activate parallel growth pathways. The MAPK pathway, which signals via Ras and downstream effectors, is an example of a linear growth-promoting pathway. The PI3K-Akt pathway is an example of a nonlinear pathway that signals through protein and lipid effectors and through layers of oncoproteins (red) and growth suppressors (blue). Negative feedback loops of the PI3K-Akt pathway are shown in green (repressing) or orange (activating). The effectors of the pathway whose alterations show combinatorial additive effects with PTEN inactivation in cancers are encircled.

Possible Homo sapiens genes, matched automatically to the figure's text: PDK1, PTEN, RHEB
